MNXR119145: pikromycin synthase

Reaction: neomethymycin (MNXM1364049) + 2 a reduced ferredoxin [iron-sulfur] cluster (MNXM169) + 2 H(+) (MNXM1) + O2 (MNXM735438) = novamethymycin (MNXM146299) + 2 an oxidized ferredoxin [iron-sulfur] cluster (MNXM178) + H2O (WATER)
Mass and charge balanced.
EC numbers: 1.14.15.33 (pikromycin synthase)

The same reaction in each source database:
- MetaCyc RXN-15108: neomethymycin + dioxygen + 2 a reduced ferredoxin [iron-sulfur] cluster + 2 H+ => novamethymycin + 2 an oxidized ferredoxin [iron-sulfur] cluster + H2O
